# ABCB1-ANXA2-RACK1-SRC complex

Organism: Homo sapiens
Source: CORUM
Cell line: HEK-293T cells
Purification: coimmunoprecipitation
Reference: PMID 27754360

Rack1 functioned as a scaffold protein that mediated the binding of P-gp to Anxa2 and Src and regulated P-gp activity, which was necessary for adriamycin-induced P-gp-mediated phosphorylation of Anxa2 and Erk1/2 (PMID: 27754360).

Subunits (4):
- ABCB1 (ATP binding cassette subfamily B member 1): ATP-dependent translocase ABCB1
- ANXA2 (annexin A2): Annexin A2
- RACK1 (receptor for activated C kinase 1): Small ribosomal subunit protein RACK1
- SRC (SRC proto-oncogene, non-receptor tyrosine kinase): Proto-oncogene tyrosine-protein kinase Src

Synonyms: Rack1-P-gp-Src-Anxa2 complex
Functions: small ribosomal subunit; ATP-dependent protein binding; protein tyrosine kinase binding
Drugs: The clinically approved drugs both, dasatinib and bosutinib, are Src/Abl kinase inhibitor drugs and induce anti-inflammatory macrophages by inhibiting the salt-inducible kinases (PMID: 24692691; 25351958). Dasatinib potently inhibits the proliferation of many Triple-negative breast cancer (TNBC) cell lines. Bosutinib reduced the efficacy of Dasatinib in triple-negative breast cancer cell lines (PMID: 24692691).
